Transferred to 1.1.9.1
EC 1.1.98.1
Class: Oxidoreductases > Acting on the CH-OH group of donors > With other, known, physiological acceptors

[Comment]
  Transferred entry: Now EC 1.1.9.1, alcohol dehydrogenase (azurin)

[History]
  EC 1.1.98.1 created 2010, deleted 2011
